# HTH-type transcriptional regulator / antitoxin HigA
KEGG ortholog K18831
Symbol: higA

Functional classification
  KEGG Orthology (KO) > Brite Hierarchies > Protein families: genetic information processing > Transcription factors
  KEGG Orthology (KO) > Brite Hierarchies > Protein families: signaling and cellular processes > Prokaryotic defense system
  Transcription factors > Prokaryotic type > Helix-turn-helix > Other families
  Prokaryotic defense system > Toxin-antitoxin system (TA system) > Type II TA system > HigB-HigA

Genes in model organisms
  Escherichia coli K-12 MG1655: higA
  Synechocystis sp. PCC 6803: slr6101

Cross-references
  COG: COG5499

References
  Christensen-Dalsgaard M et al. Three new RelE-homologous mRNA interferases of Escherichia coli differentially induced by environmental stresses. Mol Microbiol 75:333-48 (2010) PMID:19943910
